A lipid-related gene of Mus musculus (LIPID MAPS Proteome Database).

Function: Receptor for lysophosphatidic acid (LPA), a mediator of diverse cellular activities. Seems to be coupled to the G(i)/G(o), G(12)/G(13), and G(q) families of heteromeric G proteins. Stimulates phospholipase C (PLC) activity in a manner that is dependent on RALA activation (By similarity). {ECO:0000250}.
Similarity: Belongs to the G-protein coupled receptor 1 family. {ECO:0000255 PROSITE-ProRule:PRU00521}.
Subcellular Location: Cell surface {ECO:0000250}. Cell membrane; Multi-pass membrane protein. Note=Prior to LPA treatment found predominantly at the cell surface but in the presence of LPA co- localizes with RALA in the endocytic vesicles. {ECO:0000250}.
Subunit: Interacts with RALA and ADRBK1. {ECO:0000250}.
Tissue Specificity: Expressed within the embryonic cerebral cortex, where it is enriched in the ventricular zone. In the adult brain, also expressed in oligodendrocytes, as well as Schwann cells of the peripheral nervous system. Expressed in many other tissues, including testes, lung, heart, intestine, spleen, kidney, thymus, and stomach. No expression in liver.
KEGG pathways: Gap junction; PI3K-Akt signaling pathway; Rap1 signaling pathway
GO function: lysophosphatidic acid receptor activity (IEA); PDZ domain binding (IPI); phospholipid binding (IEA)
GO process: activation of MAPK activity (IDA); bleb assembly (IGI); cellular response to oxygen levels (IEA); G-protein coupled receptor signaling pathway (IDA); myelination (IEA); negative regulation of neuron projection development (IEA); positive regulation of apoptotic process (IEA); positive regulation of cytosolic calcium ion concentration involved in phospholipase C-activating G-protein coupled signaling pathway (IEA); positive regulation of dendritic spine development (IEA); positive regulation of I-kappaB kinase/NF-kappaB signaling (IEA); positive regulation of MAPK cascade (IDA); positive regulation of Rho protein signal transduction (IDA); positive regulation of smooth muscle cell chemotaxis (IEA)
GO component: cell surface (ISS); dendritic shaft (IEA); dendritic spine (IEA); endocytic vesicle (IEA); integral component of membrane (IEA); plasma membrane (IEA)
Domains: G protein-coupled receptor, rhodopsin-like; GPCR, rhodopsin-like, 7TM; Lysophosphatidic acid receptor; Lysophosphatidic acid receptor EDG-2

The entry described above is Lpar1, lysophosphatidic acid receptor 1 (Mus musculus).